6-hydroxytyphasterol (cpd34861) in ModelSEED biochemistry

formula C28H50O4, charge 0, mass 450.701; SMILES CC(C)[C@H](C)[C@@H](O)[C@H](O)[C@@H](C)[C@H]1CC[C@H]2[C@@H]3C[C@H](O)[C@H]4C[C@H](O)CC[C@]4(C)[C@H]3CC[C@]12C; InChIKey QQPPQQNYVDYNAA-VKTWQGKFSA-N

Synonyms: 6alpha-hydroxytyphasterol

MetaCyc CPD-17420; ChEBI 188495

Formed in:
- O2 + 6-Deoxotyphasterol + Reduced flavin <=> H2O + H+ + Flavin + 6-hydroxytyphasterol (rxn42240)
- O2 + 6-Deoxotyphasterol + reduced [NADPH--hemoprotein reductase] <=> H2O + H+ + 6-hydroxytyphasterol + oxidized [NADPH--hemoprotein reductase] (rxn56818)
Consumed in:
- O2 + Reduced flavin + 6-hydroxytyphasterol <=> 2 H2O + H+ + Flavin + Typhasterol (rxn48556)
- O2 + 6-hydroxytyphasterol + reduced [NADPH--hemoprotein reductase] <=> 2 H2O + H+ + Typhasterol + oxidized [NADPH--hemoprotein reductase] (rxn56819)
- O2 + 6-hydroxytyphasterol + reduced [NADPH--hemoprotein reductase] <=> 2 H2O + H+ + Teasterone + oxidized [NADPH--hemoprotein reductase] (rxn56824)